2-Oxoglutarate (cpd00024) in ModelSEED biochemistry (part 2 of 3)

formula C5H4O5, charge -2, mass 144.0; SMILES O=C([O-])CCC(=O)C(=O)[O-]; InChIKey KPGXRSRHYNQIFN-UHFFFAOYSA-L

Synonyms: 2-Ketoglutaric acid; 2-ketoglutarate; 2-ketoglutaric acid; 2-oxoglutaric acid; 2-oxopentanedioate; 2-oxopentanedioic acid, ion(2-); 2-oxopentanedionate; 2-oxopentanedionic acid

KEGG C00026; MetaCyc 2-KETOGLUTARATE; ChEBI 16810; BiGG akg

- 2-Oxoglutarate + D-Lysine <=> L-Glutamate + 2-Oxo-6-aminocaproate (rxn11943, EC 2.6.1.21)
- 2-Oxoglutarate + Cadaverine <=> H2O + L-Glutamate + Piperideine (rxn12741)
- 2-Oxoglutarate + D-Lysine <=> D-Glutamate + 2-Oxo-6-aminocaproate (rxn12743)
- 2-Oxoglutarate + delta-aminovalerate <=> L-Glutamate + 2 H+ + 5-Oxopentanoate (rxn13789)
- O2 + 2-Oxoglutarate + 5-Formyluracil => CO2 + Succinate + H+ + Uracil 5-carboxylate (rxn13969, EC 1.14.11.6)
- O2 + 2-Oxoglutarate + DIBOA-glucoside => CO2 + Succinate + TRIBOA-glucoside (rxn14081, EC 1.14.20.2)
- O2 + 2-Oxoglutarate + 5-Hydroxymethyluracil => H2O + CO2 + Succinate + 5-Formyluracil (rxn14323, EC 1.14.11.6)
- 2-Oxoglutarate + Ornithine <=> H2O + L-Glutamate + H+ + 1-Pyrroline-5-carboxylate (rxn15055, EC 2.6.1.13)
- 2-Oxoglutarate + L-Cysteine <=> Mercaptopyruvate + DL-Glutamate (rxn15090, EC 2.6.1.1)
- 2-Oxoglutarate + L-Cysteine <=> D-Glutamate + Mercaptopyruvate (rxn15091, EC 2.6.1.1)
- O2 + 2-Oxoglutarate + gamma-butyrobetaine => CO2 + Succinate + D-Carnitine (rxn15330, EC 1.14.11.1)
- 2-Oxoglutarate + D-Ornithine <=> L-Glutamate + 2-Oxo-5-aminovalerate (rxn15394, EC 2.6.1.8)
- 2-Oxoglutarate + FADH2 => FAD + (R)-2-Hydroxyglutarate (rxn15407, EC 1.1.99.2)
- 2-Oxoglutarate + FADH2 => FAD + (S)-2-Hydroxyglutarate (rxn15408, EC 1.1.99.2)
- O2 + 2-Oxoglutarate + Anisodamine => H2O + CO2 + Succinate + H+ + Scopolamine (rxn15422, EC 1.14.11.14)
- O2 + 2-Oxoglutarate + Daturine => CO2 + Succinate + Anisodamine (rxn15429, EC 1.14.11.11)
- 2-Oxoglutarate + L-erythro-4-Hydroxyglutamate <=> L-Glutamate + D-4-Hydroxy-2-oxoglutarate (rxn15507, EC 2.6.1.1, 2.6.1.23)
- O2 + 2-Oxoglutarate + (2S)-Flavanone => CO2 + Succinate + Dihydroflavonol (rxn15670, EC 1.14.11.9)
- O2 + 2-Oxoglutarate + (2S)-Flavanone => H2O + CO2 + Succinate + Flavone (rxn15675, EC 1.14.11.22)
- O2 + 2-Oxoglutarate + L-Arginine => CO2 + Succinate + beta-Hydroxyarginine (rxn16204, EC 1.14.11.41)
- O2 + 2-Oxoglutarate + Codeine => CO2 + Succinate + Formaldehyde + Morphine (rxn16239, EC 1.14.11.32)
- O2 + 2-Oxoglutarate + Protein N6,N6-dimethyl-L-lysine <=> CO2 + Succinate + Formaldehyde + Protein N6-methyl-L-lysine (rxn16352, EC 1.14.11.27)
- O2 + 2-Oxoglutarate + Protein N6-methyl-L-lysine <=> CO2 + Succinate + Formaldehyde + Protein lysine (rxn16353, EC 1.14.11.27)
- O2 + 2-Oxoglutarate + L-Proline => CO2 + Succinate + cis-3-Hydroxy-L-proline (rxn16416, EC 1.14.11.28)
- O2 + 2-Oxoglutarate + 2 H+ => H2O + 3 CO2 + Ethylene (rxn16626, EC 1.13.12.19)
- O2 + 2-Oxoglutarate + L-Arginine => H2O + CO2 + Succinate + H+ + 1-Pyrroline-5-carboxylate + Guanidine (rxn16627, EC 1.14.11.34, 1.14.20.7)
- 2-Oxoglutarate + dTDP-3-amino-3,6-dideoxy-alpha-D-galactopyranose <=> L-Glutamate + dTDP-3-dehydro-6-deoxy-alpha-D-galactopyranose (rxn16665, EC 2.6.1.90)
- 2-Oxoglutarate + UDP-4-amino-4,6-dideoxy-N-acetyl-beta-L-altrosamine <=> L-Glutamate + UDP-2-acetamido-2,6-dideoxy-beta-L-arabino-hexos-4-ulose (rxn16666, EC 2.6.1.92)
- O2 + 2-Oxoglutarate + Resivit => H2O + CO2 + Succinate + Dihydroquercetins (rxn17062, EC 1.14.11.19)
- O2 + 2-Oxoglutarate + Procollagen L-proline <=> CO2 + Succinate + [procollagen] trans 4-hyroxy-L-proline (rxn17063, EC 1.14.11.2)
- O2 + 2-Oxoglutarate + L-Proline => CO2 + Succinate + trans-L-3-Hydroxyproline (rxn17064, EC 1.14.11.28)
- O2 + 2-Oxoglutarate + FLAVANONES <=> CO2 + Succinate + Dihydroflavonols (rxn17065, EC 1.14.11.9)
- CoA + 2-Oxoglutarate + 2 Oxidized-ferredoxins <=> CO2 + H+ + Succinyl-CoA + 2 Reduced-ferredoxins (rxn17399, EC 1.2.7.3)
- 2-Oxoglutarate + Aromatic-Amino-Acids <=> L-Glutamate + Aromatic-Oxoacids (rxn17654, EC 2.6.1.57)
- 2-Oxoglutarate + CPD-14020 <=> L-Glutamate + DTDP-4-DEHYDRO-6-DEOXY-D-GALACTOSE (rxn17655, EC 2.6.1.59)
- 2-Oxoglutarate + Kynurenine <=> L-Glutamate + 4-(2-Aminophenyl)-2,4-dioxobutanoate (rxn17658, EC 2.6.1.7)
- 2-Oxoglutarate + D-4-hydroxyphenylglycine <=> L-Glutamate + 4-Hydroxybenzoylformate (rxn17659, EC 2.6.1.72)
- 2-Oxoglutarate + Putrescine <=> H2O + L-Glutamate + H+ + 1-Pyrroline (rxn17660, EC 2.6.1.82)
- 2-Oxoglutarate + H+ + Oxo-glutarate-dehydrogenase-lipoyl <=> CO2 + Oxo-glutarate-dehydro-suc-DH-lipoyl (rxn17746, EC 1.2.4.2)
- 2-Oxoglutarate + L-erythro-4-Hydroxyglutamate <=> L-Glutamate + 4-Hydroxy-2-oxoglutarate (rxn18921, EC 2.6.1.23)
- 2-Oxoglutarate + N6-acetyl-L-lysine <=> L-Glutamate + 2-Oxo-6-acetamidocaproate (rxn19024, EC 2.6.1.-)
- 2-Oxoglutarate + Aliphatic-Alpha-Omega-Diamines <=> L-Glutamate + Aliphatic-Omega-Amino-Aldehydes (rxn19473, EC 2.6.1.29)
- O2 + 2-Oxoglutarate + Protein-L-Aspartates <=> CO2 + Succinate + Peptide-3-hydroxy-L-Aspartates (rxn20511, EC 1.14.11.16)
- O2 + 2-Oxoglutarate + PROCOLLAGEN-L-LYSINE <=> CO2 + Succinate + PROCOLLAGEN-5-HYDROXY-L-LYSINE (rxn20611, EC 1.14.11.4)
- 2-Oxoglutarate + 3-Hydroxykynurenine <=> L-Glutamate + 4-(2-Amino-3-hydroxyphenyl)-2,4-dioxobutanoate (rxn21079, EC 2.6.1.7)
- 2-Oxoglutarate + 3-Aminopropanesulfonate <=> L-Glutamate + 3-sulfopropaldehyde (rxn21136, EC 2.6.1.-)
- 2-Oxoglutarate + 3-O-methyldopa <=> L-Glutamate + 3-methoxy-4-hydroxyphenylpyruvate (rxn21169)
- O2 + 2-Oxoglutarate + HIF-Alpha <=> CO2 + Succinate + 4-hydroxy-L-proline-HIF-Alpha (rxn21632, EC 1.14.11.29)
- O2 + 2-Oxoglutarate + HIF-Alpha <=> CO2 + Succinate + 3-hydroxy-L-asparagine-HIF-Alpha (rxn21634, EC 1.14.11.30)
- O2 + 2-Oxoglutarate + Gibberellin A29 => H2O + CO2 + Succinate + H+ + Gibberellin A29-catabolite (rxn21782, EC 1.14.11.-)
- ATP + 2-Oxoglutarate + diaminobutyryl-citryl-ethanolamine <=> PPi + AMP + H+ + alpha-ketoglutaryl-diaminobutyryl-citryl-ethanolamine (rxn21989)
- ATP + 2-Oxoglutarate + diaminobutyryl-citryl-ethanolamine <=> PPi + AMP + H+ + diaminobutyryl-citryl-ethanolamino-alpha-ketoglutarate (rxn21990)
- ATP + 2-Oxoglutarate + alpha-ketoglutaryl-diaminobutyryl-citryl-ethanolamine <=> PPi + AMP + H+ + achromobactin (rxn21991)
- ATP + 2-Oxoglutarate + diaminobutyryl-citryl-ethanolamino-alpha-ketoglutarate <=> PPi + AMP + H+ + achromobactin (rxn21992)
- O2 + 2-Oxoglutarate + Gibberellin A8 => H2O + CO2 + Succinate + H+ + Gibberellin A8-catabolite (rxn22149, EC 1.14.11.-)
- O2 + 2-Oxoglutarate + 2-Hydroxyethylphosphonate => CO2 + Succinate + 1,2-dihydroxyethylphosphonate (rxn22310, EC 1.14.11.-)
- O2 + 2-Oxoglutarate + Feruloyl-CoA => CO2 + Succinate + 6'-hydroxyferuloyl-CoA (rxn22795, EC 1.14.11.-)
- O2 + 2-Oxoglutarate + Methylated-DNA-Bases <=> CO2 + Succinate + Formaldehyde + H+ + Nucleobases-in-DNA (rxn22814, EC 1.14.11.33)
- 3 O2 + 3 2-Oxoglutarate + L-Arginine + 3 H+ => 3 H2O + 7 CO2 + Succinate + 1-Pyrroline-5-carboxylate + 2 Ethylene + Guanidine (rxn22979)
- O2 + 2-Oxoglutarate + L-Arginine => CO2 + Succinate + L-hydroxyarginine (rxn22981)
- O2 + 2-Oxoglutarate + 1-deoxypentalenate => CO2 + Succinate + 11beta-hydroxy-1-deoxypentalenate (rxn23079, EC 1.14.11.-, 1.14.11.35)
- O2 + 2-Oxoglutarate + pentalenolactone E => CO2 + Succinate + pentalenolactone F (rxn23083, EC 1.14.11.-)
- O2 + 2-Oxoglutarate + pentalenolactone D => H2O + CO2 + Succinate + pentalenolactone E (rxn23088, EC 1.14.11.-)
- O2 + 2-Oxoglutarate + neopentalenolactone D => H2O + CO2 + Succinate + neopentalenolactone E (rxn23090, EC 1.14.11.-, 1.14.20.-)
- O2 + 2-Oxoglutarate + neopentalenolactone E => CO2 + Succinate + neopentalenolactone F (rxn23091, EC 1.14.11.-)
- 2-Oxoglutarate + dTDP-3-amino-3,4,6-trideoxy-alpha-D-glucopyranose <=> L-Glutamate + dTDP-3-oxo-3,4,6-trideoxy-alpha-D-glucopyranose (rxn23168, EC 2.6.1.-, 2.6.1.106)
- 2-Oxoglutarate + dTDP-3-amino-3,6-dideoxy-alpha-D-glucopyranose <=> L-Glutamate + dTDP-3-oxo-6-deoxy-alpha-D-glucose (rxn23191, EC 2.6.1.89)
- 2-Oxoglutarate + UDP-4-amino-4,6-dideoxy-alpha-D-N-acetyl-D-glucosamine <=> L-Glutamate + UDP-2-acetamido-2,6-dideoxy-alpha-D-xylo-4-hexulose (rxn23192, EC 2.6.1.34, 2.6.1.91)
- 2-Oxoglutarate + H+ + Aminated-Amine-Donors <=> L-Glutamate + Deaminated-Amine-Donors (rxn23242, EC 2.6.1.-)
- O2 + 2-Oxoglutarate + 4-Coumaroyl-CoA => CO2 + Succinate + 2,4-dihydroxycinnamoyl-CoA (rxn23277, EC 1.14.11.-)
- 2-Oxoglutarate + 2'-deamino-2'-hydroxyneamine <=> L-Glutamate + 2'-deamino-2'-hydroxy-6'-oxoparomamine (rxn23406, EC 2.6.1.-, 2.6.1.94)
- 2-Oxoglutarate + Neamine <=> L-Glutamate + 6'-Dehydro-6'-oxoparomamine (rxn23419, EC 2.6.1.-, 2.6.1.93)
- 2-Oxoglutarate + Neomycin C <=> L-Glutamate + 6'''-Deamino-6'''-dehydro-6'''-oxoneomycin C (rxn23443, EC 2.6.1.-, 2.6.1.95)
- 2 O2 + 2 2-Oxoglutarate + Protein N6,N6-dimethyl-L-lysine <=> 2 CO2 + 2 Succinate + 2 Formaldehyde + Protein-L-lysine (rxn23450, EC 1.14.11.27)
- 2-Oxoglutarate + Neomycin F <=> L-Glutamate + 6'''-oxoparomomycin (rxn23472, EC 2.6.1.-)
- O2 + 2-Oxoglutarate + Gibberellin A51 => H2O + CO2 + Succinate + H+ + Gibberellin A51-catabolite (rxn23721, EC 1.14.11.-)
- O2 + 2-Oxoglutarate + Gibberellin A34 => H2O + CO2 + Succinate + H+ + Gibberellin A34-catabolite (rxn23818, EC 1.14.11.-)
- O2 + 2-Oxoglutarate + Gibberellin A15 open lactone => CO2 + Succinate + Gibberellin A37 open lactone (rxn24166, EC 1.14.11.-)
- O2 + 2-Oxoglutarate + H+ + Gibberellin A44 diacid => H2O + CO2 + Succinate + GA38 (rxn24167, EC 1.14.11.-)
- O2 + 2-Oxoglutarate + GA25 => CO2 + Succinate + GA13 (rxn24168, EC 1.14.11.-)
- O2 + 2-Oxoglutarate + GA13 => CO2 + Succinate + GA43 (rxn24169, EC 1.14.11.-)
- O2 + 2-Oxoglutarate + GA25 => CO2 + Succinate + GA46 (rxn24170, EC 1.14.11.-)
- O2 + 2-Oxoglutarate + Gibberellin A12 => CO2 + Succinate + Gibberellin A14 (rxn24171, EC 1.14.11.-)
- O2 + 2-Oxoglutarate + GA17 => CO2 + Succinate + GA28 (rxn24173, EC 1.14.11.-)
- O2 + 2-Oxoglutarate + GA28 => CO2 + Succinate + (2betaOH)-GA28 (rxn24174, EC 1.14.11.-)
- O2 + 2-Oxoglutarate + (2R)-4-hydroxy-3-oxo-3,4-dihydro-2H-1,4-benzoxazin-2-yl beta-D-glucopyranoside => CO2 + Succinate + (2R)-4,7-dihydroxy-3-oxo-3,4-dihydro-2H-1,4-benzoxazin-2-yl beta-D-glucopyranoside (rxn24194, EC 1.14.11.59, 1.14.20.2)
- 2-Oxoglutarate + L-Arginine <=> L-Glutamate + 2-Oxo-5-guanidinopentanoate (rxn24308)
- O2 + 2-Oxoglutarate + Gibberellin A14 => CO2 + Succinate + Gibberellin A37 open lactone (rxn24319, EC 1.14.11.-)
- O2 + 2-Oxoglutarate + Gibberellin A37 open lactone => H2O + CO2 + Succinate + Gibberellin A36 (rxn24320, EC 1.14.11.-)
- O2 + 2-Oxoglutarate + Gibberellin A36 => 2 CO2 + Succinate + H+ + Gibberellin A4 (rxn24321, EC 1.14.11.-)
- O2 + 2-Oxoglutarate + Gibberellin A15 => CO2 + Succinate + Gibberellin A37 (rxn24375, EC 1.14.11.-)
- O2 + 2-Oxoglutarate + Naringenin => H2O + CO2 + Succinate + H+ + Apigenin (rxn24378, EC 1.14.11.22)
- 2-Oxoglutarate + L-beta-Leucine <=> L-Glutamate + beta-Ketoisocaproate (rxn24380)
- O2 + 2-Oxoglutarate + Dihydroflavonols <=> H2O + CO2 + Succinate + H+ + Flavonols (rxn24553, EC 1.14.11.23)
- O2 + 2-Oxoglutarate + FLAVANONES <=> H2O + CO2 + Succinate + Flavones (rxn24554, EC 1.14.11.22)
- O2 + 2-Oxoglutarate + Protein N6-methyl-L-lysine <=> CO2 + Succinate + Formaldehyde + Protein-L-lysine (rxn25057)
- O2 + 2-Oxoglutarate + 2 H+ + Gibberellin 44 => CO2 + Succinate + GA98 (rxn25198, EC 1.14.11.-)
- O2 + 2-Oxoglutarate + (3S,5S)-Carbapenam-3-carboxylate => H2O + CO2 + Succinate + 1-Carbapen-2-em-3-carboxylic acid (rxn25260, EC 1.14.20.3)
- 2-Oxoglutarate + 2 H+ + 4-amino-4,6-dideoxy-D-mannose => H2O + L-Glutamate + GDP-4-dehydro-D-rhamnose (rxn25263)
- O2 + 2-Oxoglutarate + Gibberellin A12 => CO2 + Succinate + GA110 (rxn25593, EC 1.14.11.-)
- 2-Oxoglutarate + L-Serine <=> L-Glutamate + Hydroxypyruvate (rxn25799)
- O2 + 2-Oxoglutarate + MCPA => CO2 + Succinate + Glyoxalate + 4-Chloro-2-methylphenol (rxn25896, EC 1.14.11.-)
- O2 + 2-Oxoglutarate + 2-chloro-4-methyl-phenoxyacetate => CO2 + Succinate + Glyoxalate + 2-Chloro-p-cresol (rxn25920, EC 1.14.11.-)
- O2 + 2-Oxoglutarate + Gibberellin A53 => CO2 + Succinate + GA97 (rxn25929, EC 1.14.11.-)
- O2 + 2-Oxoglutarate + N1-methyladenine => CO2 + Succinate + Formaldehyde + H+ + Adenine (rxn26485, EC 1.14.11.33)
- O2 + 2-Oxoglutarate + N3-methylcytosine => CO2 + Succinate + Formaldehyde + Cytosine (rxn26486, EC 1.14.11.33)
- O2 + 2-Oxoglutarate + 1-ethyladenine => CO2 + Succinate + H+ + Acetaldehyde + Adenine (rxn26487, EC 1.14.11.33)
- O2 + 2-Oxoglutarate + Gibberellin 19 => CO2 + Succinate + H+ + GA17 (rxn26499, EC 1.14.11.-)
- O2 + 2-Oxoglutarate + Gibberellin A24 => 2 CO2 + Succinate + H+ + Gibberellin A9 (rxn26511, EC 1.14.11.-)
- O2 + 2-Oxoglutarate + Gibberellin 19 => 2 CO2 + Succinate + H+ + Gibberellin 20 (rxn26513, EC 1.14.11.-)
- O2 + 2-Oxoglutarate + Gibberellin A24 => CO2 + Succinate + H+ + GA25 (rxn26530, EC 1.14.11.-)
- H2O + 2-Oxoglutarate + 5-Acetamidopentanoate <=> L-Glutamate + Acetate + 5-Oxopentanoate (rxn27437, EC 2.6.1.-)
- CO2 + 2-Oxoglutarate + NAD(P)H <=> NAD(P) + D-isocitrate (rxn28359)
- O2 + 2-Oxoglutarate + Aromadendrin => H2O + CO2 + Succinate + H+ + Kaempferol (rxn28380, EC 1.14.11.23)
- 2-Oxoglutarate + SUCB-LIPOATE <=> CO2 + SUCB-S-SUCCINYLDIHYDROLIPOATE (rxn28558, EC 1.2.4.2)
- 2-Oxoglutarate + Ornithine <=> L-Glutamate + L-Glutamate5-semialdehyde (rxn30091)
- NAD [inside] + CoA [inside] + 2-Oxoglutarate [inside] <=> NADH [inside] + CO2 [outside] + Succinyl-CoA [outside] (rxn30621)
- O2 + 2-Oxoglutarate + cis-3,4-Leucopelargonidin => CO2 + Succinate + Pelargonidin (rxn30725)
- O2 + 2-Oxoglutarate + Gibberellin A29 => CO2 + Succinate + Gibberellin A29-catabolite (rxn30776)
- O2 + 2-Oxoglutarate + Gibberellin A8 => CO2 + Succinate + Gibberellin A8-catabolite (rxn30779)
- O2 + 2-Oxoglutarate + Gibberellin A51 => CO2 + Succinate + Gibberellin A51-catabolite (rxn30796)
- O2 + 2-Oxoglutarate + Gibberellin A34 => CO2 + Succinate + Gibberellin A34-catabolite (rxn30810)
- O2 + 2-Oxoglutarate + Taxifolin <=> CO2 + Succinate + CPD-520 (rxn30852)
- O2 + 2-Oxoglutarate + Resivit => CO2 + Succinate + IdB 1027 (rxn30864)
- O2 + 2-Oxoglutarate + Gibberellin 44 => CO2 + Succinate + GA38 (rxn30875)
- O2 + 2-Oxoglutarate + GA4 => CO2 + Succinate + Gibberellin A34 (rxn30877)
- O2 + 2-Oxoglutarate + DIBOA => CO2 + Succinate + TRIBOA (rxn30879)
- O2 + 2-Oxoglutarate + Gibberellin A37 open lactone => CO2 + Succinate + H+ + Gibberellin A36 (rxn30905)
- O2 + 2-Oxoglutarate + Gibberellin A36 => 2 CO2 + Succinate + GA4 (rxn30906)
- O2 + 2-Oxoglutarate + Gibberellin A15 open lactone => CO2 + Succinate + H+ + Gibberellin A24 (rxn31001)
- O2 + 2-Oxoglutarate + Gibberellin A9 => CO2 + Succinate + GA4 (rxn31002)
- O2 + 2-Oxoglutarate + Gibberellin A53 => CO2 + Succinate + Gibberellin 44 (rxn31003)
- O2 + 2-Oxoglutarate + Aromadendrin => CO2 + Succinate + Kaempferol (rxn31013)
- 2-Oxoglutarate + L-Isoleucine <=> L-Glutamate + 3-Methyl-2-oxopentanoate (rxn31232, EC 2.6.1.42)
- 2-Oxoglutarate + H+ + Isochorismate => CO2 + Pyruvate + (1S,6R)-2-succinyl-6-hydroxy-2,4-cyclohexadiene-1-carboxylate (rxn31310, EC 2.5.1.64)
- 10 2-Oxoglutarate + 10 L-Glutamine + 20 H+ + 7 Reducedferredoxin <=> 20 L-Glutamate + 7 Oxidizedferredoxin (rxn31383)
- 2 O2 + 2-Oxoglutarate + L-Proline => CO2 + Succinate + trans-4-Hydroxy-L-proline (rxn31415)
- 65 O2 + 84 2-Oxoglutarate + 65 Gibberellin 20 => 65 CO2 + 65 Succinate + 70 Gibberellin A29 (rxn31440)
- O2 + 2-Oxoglutarate + cis-3,4-Leucopelargonidin => H2O + CO2 + Succinate + 3 H+ + Pelargonidin (rxn31448)
- O2 + 2-Oxoglutarate + Resivit => H2O + CO2 + Succinate + 3 H+ + IdB 1027 (rxn31465)
- 28 O2 + 28 2-Oxoglutarate + 32 Leucodelphinidin => 28 H2O + 28 CO2 + 43 Succinate + 80 H+ + 28 Ephdine (rxn31466)
- 70 O2 + 89 2-Oxoglutarate + 70 Gibberellin A9 => 70 CO2 + 70 Succinate + 75 Gibberellin A4 (rxn31505)
- 70 O2 + 89 2-Oxoglutarate + 70 Gibberellin A9 => 70 CO2 + 70 Succinate + 75 Gibberellin A51 (rxn31506)
- 65 O2 + 84 2-Oxoglutarate + 65 Gibberellin A4 => 65 CO2 + 65 Succinate + 70 Gibberellin A34 (rxn31507)
- 2-Oxoglutarate + L-Cysteate <=> 3-Sulfopyruvate + DL-Glutamate (rxn31662, EC 2.6.1.1)
- 2-Oxoglutarate + 3-Sulfinoalanine <=> 3-Sulfinopyruvate + DL-Glutamate (rxn31663, EC 2.6.1.1)
- O2 + 2-Oxoglutarate + L-Proline <=> CO2 + Succinate + 4-hydroxyproline (rxn32280, EC 1.14.11.2)
- 2-Oxoglutarate + alpha-aminoadipate <=> L-Glutamate + 2-Oxoadipate (rxn33144, EC 2.6.1.39)
- NADPH + 2-Oxoglutarate + H+ + Glutamine => NADP + 2 L-Glutamate (rxn33967, EC 1.4.1.13)
- 2-Oxoglutarate + H+ + Enzyme N6-(lipoyl)lysine <=> CO2 + [Dihydrolipoyllysine-residue succinyltransferase] S-succinyldihydrolipoyllysine (rxn39307)
- O2 + 2-Oxoglutarate + gamma-butyrobetaine => CO2 + Succinate + Carnitine (rxn39339)
- 2-Oxoglutarate + Ornithine <=> L-Glutamate + 2-Oxo-5-aminovalerate (rxn39386)
- O2 + 2-Oxoglutarate + Oripavine => CO2 + Succinate + Formaldehyde + Morphinone (rxn39413)
- 2 O2 + 2 2-Oxoglutarate + H+ + Gibberellin 19 => H2O + 3 CO2 + 2 Succinate + Gibberellin 20 (rxn39424)
- 2-Oxoglutarate + L-3-Amino-isobutyrate <=> L-Glutamate + (S)-Methylmalonate semialdehyde (rxn39450, EC 2.6.1.22)
- O2 + 2-Oxoglutarate + Thebaine => CO2 + Succinate + Formaldehyde + Neopinone (rxn39484, EC 1.14.11.31)
- O2 + 2-Oxoglutarate + Thebaine => CO2 + Succinate + Formaldehyde + Oripavine (rxn39485, EC 1.14.11.32)
- O2 + 2-Oxoglutarate + 4-CPA => CO2 + Succinate + Glyoxalate + p-Chlorophenol (rxn39502)
- 2-Oxoglutarate + 3,5-Dihydroxy-phenylglycine <=> L-Glutamate + 3,5-Dihydroxyphenylglyoxylate (rxn39738, EC 2.6.1.103)
- 2 O2 + 2 2-Oxoglutarate + Protein N6,N6-dimethyl-L-lysine <=> 2 CO2 + 2 Succinate + 2 Formaldehyde + Protein lysine (rxn39987)
- O2 + 2-Oxoglutarate + L-Arginine => CO2 + Succinate + L-Hydroxyarginine (rxn39994)
- O2 + 2-Oxoglutarate + Pentalenolactone D => H2O + CO2 + Succinate + Pentalenolactone E (rxn40034, EC 1.14.11.36)
- O2 + 2-Oxoglutarate + Pentalenolactone E => CO2 + Succinate + Pentalenolactone F (rxn40035)
- 2 O2 + 2 2-Oxoglutarate + Pentalenolactone D => H2O + 2 CO2 + 2 Succinate + Pentalenolactone F (rxn40036)
- O2 + 2-Oxoglutarate + 1-Deoxypentalenate => CO2 + Succinate + 1-Deoxy-11beta-hydroxypentalenate (rxn40046, EC 1.14.11.35)
- O2 + 2-Oxoglutarate + Bekanamycin => CO2 + NH3 + Succinate + 2'-Dehydrokanamycin A (rxn40146, EC 1.14.11.37)
- O2 + 2-Oxoglutarate + L-Enduracididine => CO2 + Succinate + (3S)-3-Hydroxy-L-enduracididine (rxn40218, EC 1.14.11.40)
- 2 O2 + 2-Oxoglutarate + AH2 + Fumitremorgin B <=> H2O + CO2 + Succinate + A + Verruculogen (rxn40242, EC 1.14.11.38)
- O2 + 2-Oxoglutarate + L-Asparagine => CO2 + Succinate + (2S,3S)-3-Hydroxyasparagine (rxn40243, EC 1.14.11.39)
- 2-Oxoglutarate + 4-amino-4,6-dideoxy-D-mannose <=> L-Glutamate + GDP-4-dehydro-D-rhamnose (rxn40254, EC 2.6.1.102)
- O2 + 2-Oxoglutarate + (S)-(2,4-Dichlorophenoxy)propanoate => CO2 + Pyruvate + Succinate + 2,4-Dichlorophenol (rxn40274, EC 1.14.11.43)
- O2 + 2-Oxoglutarate + 7-[(3S)-(3-Amino-3-carboxypropyl)]wyosine in tRNA(Phe) <=> CO2 + Succinate + H+ + 7-(2-Hydroxy-3-amino-3-carboxypropyl)wyosine in tRNA(Phe) (rxn40298, EC 1.14.11.42)
- O2 + 2-Oxoglutarate + (S)-2-(4-Chloro-2-methylphenoxy)propanoate => CO2 + Pyruvate + Succinate + 4-Chloro-2-methylphenol (rxn40303, EC 1.14.11.43)
- O2 + 2-Oxoglutarate + Mecoprop-P => CO2 + Pyruvate + Succinate + 4-Chloro-2-methylphenol (rxn40310, EC 1.14.11.44)
- O2 + 2-Oxoglutarate + (R)-(2,4-Dichlorophenoxy)propanoate => CO2 + Pyruvate + Succinate + 2,4-Dichlorophenol (rxn40313)
- 2-Oxoglutarate + Kanosamine 6-phosphate <=> L-Glutamate + 3-Dehydro-D-glucose 6-phosphate (rxn40438, EC 2.6.1.104)
- O2 + 2-Oxoglutarate + L-Isoleucine => CO2 + Succinate + (4S)-4-Hydroxy-L-isoleucine (rxn40457, EC 1.14.11.45)
- O2 + 2-Oxoglutarate + Ciliatine => CO2 + Succinate + 1-Hydroxy-2-aminoethylphosphonate (rxn40458, EC 1.14.11.46)
- O2 + 2-Oxoglutarate + OA-6129 A => CO2 + Succinate + OA-6129 B2 (rxn40466, EC 1.14.20.-)
- O2 + 2-Oxoglutarate + 2,3-Dihydrothienamycin => H2O + CO2 + Succinate + Thienamycin (rxn40471)
- O2 + 2-Oxoglutarate + Epithienamycin F => H2O + CO2 + Succinate + MM13902 (rxn40472)
- O2 + 2-Oxoglutarate + MM13902 => CO2 + Succinate + MM 4550 (rxn40473)
- O2 + 2-Oxoglutarate + 3,7-Di-O-methylquercetin => CO2 + Succinate + H+ + 3',4',5,6-Tetrahydroxy-3,7-dimethoxyflavone (rxn40561, EC 1.14.11.-)
- O2 + 2-Oxoglutarate + XAN => CO2 + Succinate + Urate (rxn40611, EC 1.14.11.48)
- O2 + 2-Oxoglutarate + 23S-rRNA-N6-methyladenine1618 <=> CO2 + Succinate + Formaldehyde + 16S-rRNA-adenine1408 (rxn40667, EC 1.14.11.53)
- O2 + 2-Oxoglutarate + 1-methyl-dATP => CO2 + Succinate + Formaldehyde + H+ + dATP (rxn40936, EC 1.14.11.33)
- 2-Oxoglutarate + 4-Hydroxybutanoate <=> 4-Oxobutanoate + (R)-2-Hydroxyglutarate (rxn40978, EC 1.1.99.24)
- O2 + 2-Oxoglutarate + Valimon => CO2 + Succinate + H+ + (1R,2R,3S,4S,5R,6S)-2,3,5-trihydroxy-6-(hydroxymethyl)-4-{[(1S,4R,5S,6S)-4,5,6-trihydroxy-3-(hydroxymethyl)cyclohex-2-en-1-yl]amino}cyclohexyl beta-D-glucopyranoside (rxn41049, EC 1.14.11.52)
- O2 + 2-Oxoglutarate + H+ + Cl- + 12-epi-hapalindole C => H2O + CO2 + Succinate + 12-epi-hapalindole E (rxn41131, EC 1.14.20.14)
- O2 + 2-Oxoglutarate + 2R-3R-Dihydroflavonols <=> H2O + CO2 + Succinate + H+ + Flavonols (rxn41176)
- O2 + 2-Oxoglutarate + Dihydroanhydropodorhizol => H2O + CO2 + Succinate + Deoxypodophyllotoxin (rxn41267, EC 1.14.20.8)
- O2 + 2-Oxoglutarate + yW-72 <=> CO2 + Succinate + OHyWstar-tRNA (rxn41274, EC 1.14.11.42)
- O2 + 2-Oxoglutarate + 2S-Flavanones <=> CO2 + Succinate + 2R-3R-Dihydroflavonols (rxn41298)
- 2-Oxoglutarate + (2S)-2,4-diaminopentanedioate <=> L-Glutamate + 4-amino-2-oxo-pentanedioate (rxn41303, EC 2.6.1.8)
- O2 + 2-Oxoglutarate + H+ + Cl- + hapalindole U => H2O + CO2 + Succinate + hapalindole G (rxn41519)
- O2 + 2-Oxoglutarate + 3,7,4'-Tri-O-methylquercetin => CO2 + Succinate + H+ + Oxyayanin B (rxn41587)
- O2 + 2-Oxoglutarate + Ferulate => CO2 + Succinate + (E)-6'-hydroxyferulate (rxn41605)
- O2 + 2-Oxoglutarate + desacetoxyvindorosine => CO2 + Succinate + deacetylvindorosine (rxn41690)
- O2 + 2-Oxoglutarate + CPD-11512 <=> 2 H2O + CO2 + Succinate + 3-OH-Anthocyanidins (rxn41925, EC 1.14.20.4)
- O2 + 2-Oxoglutarate + 4'-methoxycyclopeptin => H2O + CO2 + Succinate + 4'-methoxydehydrocyclopeptin (rxn41940)
- O2 + 2-Oxoglutarate + H+ + Cl- + ambiguine L => H2O + CO2 + Succinate + ambiguine K (rxn41974)
- O2 + 2-Oxoglutarate + L-Homotyrosine => CO2 + Succinate + 3-hydroxy-L-homotyrosine (rxn42093)
- O2 + 2-Oxoglutarate + HIF-Alpha <=> CO2 + Succinate (rxn42125, EC 1.14.11.29, 1.14.11.30)
- O2 + 2-Oxoglutarate + H+ + (2S)-3-(1H-indol-3-yl)-2-isocyanopropanoate => H2O + 2 CO2 + Succinate + 3-[(Z)-2-isocyanoethenyl]-1H-indole (rxn42175, EC 1.14.20.11)
- O2 + 2-Oxoglutarate + N6,N6,N6-Trimethyl-L-lysine => CO2 + Succinate (rxn42278, EC 1.14.11.8)
- O2 + 2-Oxoglutarate + FR 900098 => CO2 + Succinate + (R)-(3-(acetylhydroxyamino)-2-hydroxypropyl)phosphonate (rxn42372)
- ATP + 2-Oxoglutarate + 2-[(L-alanin-3-ylcarbamoyl)methyl]-3-(2-aminoethylcarbamoyl)-2-hydroxypropanoate <=> PPi + AMP + H+ + staphyloferrin B (rxn42395, EC 6.3.2.ad)
- O2 + 2-Oxoglutarate + fusicocca-2,10(14)-diene-8beta,16-diol => CO2 + Succinate + fusicocca-1,10(14)-diene-3,8beta,16-triol (rxn42402)
- ATP + 2-Oxoglutarate + UDP-L-Ara4N <=> ADP + Phosphate + H+ + UDP-aravonose (rxn42429, EC 6.3.2.M1)
- O2 + 2-Oxoglutarate + an-Nsup1sup-methyladenine-in-DNA <=> CO2 + Succinate + Formaldehyde + H+ + DNA-Adenines (rxn42435)
- O2 + 2-Oxoglutarate + Gibberellin A5 => CO2 + Succinate + GA6 (rxn42565)
- O2 + 2-Oxoglutarate + cis-3,4-Leucopelargonidin => H2O + CO2 + Succinate + H+ + (4S)-2,3-dehydroleucopelargonidin (rxn42594)
- O2 + 2-Oxoglutarate + (2R,6Z)-2-hydroxy-6-(hydroxymethylidene)-2,5-dimethylcyclohex-4-ene-1,3-dione => H2O + CO2 + Succinate + H+ + 4,7-dihydroxy-2-methyl-5-oxocyclohepta-1,3,6-triene-1-carbaldehyde (rxn42631)
- O2 + 2-Oxoglutarate + Cl- + L-Threonyl-Threonyl-Carrier-Proteins <=> H2O + CO2 + Succinate + 4-Cl-L-Threonyl-PCP (rxn42633, EC 1.14.20.15)
- NADPH + 2-Oxoglutarate + Ornithine + H+ <=> H2O + NADP + D-Ornaline (rxn42645)
- H2O + O2 + 2-Oxoglutarate + 1iNisup6sup-ethenoadenine-in-DNA <=> CO2 + Succinate + Glyoxal + DNA-Adenines (rxn42817)
- 2-Oxoglutarate + LysW-L-ornithine <=> L-Glutamate + LysW-L-glutamate-5-semialdehyde (rxn43092)
- O2 + 2-Oxoglutarate + L-Leucine => CO2 + Succinate + 4-hydroxy-L-leucine (rxn43286)
- O2 + 2-Oxoglutarate + (Z)-dehydrocyclopeptine => CO2 + Succinate + (-)-cyclopenin (rxn43415)
- O2 + 2-Oxoglutarate + (2R)-4',5,7-trihydroxyflavan-4-one => CO2 + Succinate + (-)-dihydrokaempferol (rxn43440)
- O2 + 2-Oxoglutarate + H+ + Cl- + (6aS,9S,10R,10aS)-9-ethenyl-10-isocyano-6,6,9-trimethyl-5,6,6a,7,8,9,10,10a-octahydroindeno[2,1-b]indole => H2O + CO2 + Succinate + (6aR,8R,9S,10R,10aS)-8-chloro-9-ethenyl-10-isocyano-6,6,9-trimethyl-5,6,6a,7,8,9,10,10a-octahydroindeno[2,1-b]indole (rxn43472)
- NADP + O2 + 2-Oxoglutarate + Gibberellin A36 => NADPH + 2 CO2 + Succinate + Gibberellin A4 (rxn43642)
- O2 + 2-Oxoglutarate + 5-hydroxy-leucine => CO2 + Succinate + 2-amino-5,5-dihydroxy-4-methyl-pentanoic acid (rxn43679)
- O2 + 2-Oxoglutarate + 4'-methoxydehydrocyclopeptin => CO2 + Succinate + (-)-4'-methoxycyclopenin (rxn43696)
- 2-Oxoglutarate + (2S,3R)-4-(2-aminophenyl)-2-amino-3-hydroxy-4-oxobutanoate <=> L-Glutamate + (3R)-4-(2-aminophenyl)-3-hydroxy-2,4-dioxobutanoate (rxn43739)
- 2-Oxoglutarate + 3-Aminobutanoyl-CoA <=> L-Glutamate + Acetoacetyl-CoA (rxn43849, EC 2.6.1.111)
- O2 + 2-Oxoglutarate + H+ + Cl- + ambiguine C => H2O + CO2 + Succinate + ambiguine B (rxn44057)
- ATP + 2-Oxoglutarate + UDP-4-amino-4,6-dideoxy-N-acetyl-beta-L-altrosamine <=> ADP + Phosphate + H+ + UDP-solosamine (rxn44257)
- O2 + 2-Oxoglutarate + an-Nsup3sup-methylcytosine-in-DNA <=> CO2 + Succinate + Formaldehyde + H+ + DNA-Cytosines (rxn44331)
- ATP + 2-Oxoglutarate + N5-2,4-diaminobutanoate-N1-citryl-N3-dec-2-enoyl-N3-hydroxy-1,3-diaminopropane <=> PPi + AMP + H+ + baumannoferrin A (rxn44367)
- O2 + 2-Oxoglutarate + L-Threonine => CO2 + Succinate + 4-Hydroxy-L-threonine (rxn44376)
- O2 + 2-Oxoglutarate + (2S)-3-(4-hydroxyphenyl)-2-isocyanopropanoate => H2O + CO2 + Succinate + (2E)-3-(4-hydroxyphenyl)-2-isocyanoprop-2-enoate (rxn44878, EC 1.14.20.9)
- 2-Oxoglutarate + L-Lysine <=> L-Glutamate + 2-Oxo-6-aminocaproate (rxn44879)
- ATP + 2-Oxoglutarate + N5-2,4-diaminobutanoate-N1-citryl-N3-decanoyl-N3-hydroxy-1,3-diaminopropane <=> PPi + AMP + H+ + baumannoferrin B (rxn45053)
- O2 + 2-Oxoglutarate + H+ + (2S)-3-(1H-indol-3-yl)-2-isocyanopropanoate => H2O + 2 CO2 + Succinate + 3-[(E)-2-isocyanoethenyl]-1H-indole (rxn45193, EC 1.14.20.12)
- O2 + 2-Oxoglutarate + N3-fumaramoyl-DAP-DdaD <=> CO2 + Succinate + N-3-epoxysuccinamoyl-DAP-DdaD (rxn45195, EC 1.14.11.M2)
- O2 + 2-Oxoglutarate + Caffeoyl-CoA => CO2 + Succinate + 2,4,6-trihydroxycinnamoyl-CoA (rxn45432)
- O2 + 2-Oxoglutarate + H+ + Cl- + ambiguine H => H2O + CO2 + Succinate + ambiguine A (rxn45448)
- O2 + 2-Oxoglutarate + fusicocca-2,10(14)-diene-8beta,16-diol => H2O + CO2 + Succinate + 8beta-hydroxyfusicocca-1,10(14)-diene-16-al (rxn45567)
- O2 + 2-Oxoglutarate + Cytochrome-c-arginines <=> CO2 + Succinate + 50S-Ribo-protein-L16-Hydroxylarginine (rxn45593, EC 1.14.11.47)
- O2 + 2-Oxoglutarate + Gibberellin A5 => CO2 + Succinate + Gibberellin (rxn45738)
- O2 + 2-Oxoglutarate + L-Methionine => CO2 + Succinate + L-Methionine S-oxide (rxn45777)
- O2 + 2-Oxoglutarate + Apiforol => 2 H2O + CO2 + Succinate + Apigeninidin (rxn45843)
- O2 + 2-Oxoglutarate + (3S)-3-benzyl-4-methyl-3,4-dihydro-1H-1,4-benzodiazepine-2,5-dione => H2O + CO2 + Succinate + (Z)-dehydrocyclopeptine (rxn46034)
- ATP + 2-Oxoglutarate + UDP-4-amino-D-fucose <=> ADP + Phosphate + H+ + UDP-yelose (rxn46053)
- O2 + 2-Oxoglutarate + 1-methyl-dAMP => CO2 + Succinate + Formaldehyde + H+ + dAMP (rxn46090)
- ATP + 2-Oxoglutarate + UDP-2-acetamido-4-amino-2,4,6-trideoxy-alpha-D-galactose <=> ADP + Phosphate + H+ + UDP-D-FucNAc-4N-(2)-oxoglutarate (rxn46109)
- O2 + 2-Oxoglutarate + L-Leucine => CO2 + Succinate + 5-hydroxy-leucine (rxn46220)
- 2-Oxoglutarate + (2S,3S)-2-amino-3-phenylbutanoate <=> L-Glutamate + (3S)-2-Oxo-3-phenylbutanoate (rxn46324, EC 2.6.1.107)
- O2 + 2-Oxoglutarate + 3-Methyl-Saturated-Fatty-Acyl-CoA <=> CO2 + Succinate (rxn46333)
- 2-Oxoglutarate + dTDP-3-amino-4-dehydro-2,3,6-trideoxy-beta-L-glucose <=> L-Glutamate + dTDP-3,4-dioxo-2,6-dideoxy-L-glucose (rxn46489)
- O2 + 2-Oxoglutarate + L-Proline => CO2 + Succinate + L-Hydroxyproline (rxn46612, EC 1.14.11.56)
- O2 + 2-Oxoglutarate + H+ + Cl- + ambiguine I => H2O + CO2 + Succinate + ambiguine E (rxn46830)
- O2 + 2-Oxoglutarate + ORNITHINE-LIPIDS <=> CO2 + Succinate + 2-OH-Ornithine-Lipids (rxn46856, EC 1.14.11.58)
- O2 + 2-Oxoglutarate + H+ + Cl- + ambiguine J => H2O + CO2 + Succinate + ambiguine D (rxn46917)
- O2 + 2-Oxoglutarate + Resivit => H2O + CO2 + Succinate + H+ + (4S)-2,3-dehydro-leucocyanidin (rxn46943)
- O2 + 2-Oxoglutarate + Primary-Alkyl-Sulfate-Esters <=> CO2 + Succinate + Sulfate + H+ + Aldehydes (rxn46951, EC 1.14.11.M6)
- O2 + 2-Oxoglutarate + tRNA containing N1-methyladenine <=> CO2 + Succinate + Formaldehyde + H+ + 16S-rRNA-adenine1408 (rxn47067, EC 1.14.11.54)
- 2-Oxoglutarate + UDP-2-acetamido-4-amino-2,4,6-trideoxy-alpha-D-galactose <=> L-Glutamate + UDP-2-acetamido-2,6-dideoxy-alpha-D-xylo-4-hexulose (rxn47159)
- O2 + 2-Oxoglutarate + 6-dehydroguadinomine B => CO2 + Succinate + guadinomine B (rxn47179, EC 1.14.11.M1)
- O2 + 2-Oxoglutarate + Gardenin B => CO2 + Succinate + Formaldehyde + H+ + Nevadensin (rxn47223)
- O2 + 2-Oxoglutarate + DNA-6-Methyl-Amino-Purines <=> CO2 + Succinate + Formaldehyde + DNA-Adenines (rxn47346, EC 1.14.11.51)
- 2-Oxoglutarate + dTDP-3-amino-2,3,6-trideoxy-D-threo-hexopyranos-4-ulose <=> L-Glutamate + dTDP-3,4-dioxo-2,6-dideoxy-D-glucose (rxn47370)
- O2 + 2-Oxoglutarate + H+ + (2S)-3-(4-hydroxyphenyl)-2-isocyanopropanoate => H2O + 2 CO2 + Succinate + (E)-4-(2-isocyanovinyl)phenol (rxn47445, EC 1.14.20.10)